Mir34a (MGI:MGI:3619363)
Organism: Mus musculus
Type: Gene Ontology causal activity model

Annotated activities:
- Mir34a acts causally upstream of or within myelination [PMID 20805985]
- Mir34a acts causally upstream of or within sensory perception of sound [PMID 23646144]
- Mir34a acts causally upstream of or within positive regulation of stem cell differentiation [PMID 20439489]
- Mir34a acts causally upstream of or within miRNA-mediated post-transcriptional gene silencing [PMID 20439489]
- Mir34a acts causally upstream of or within negative regulation of gene expression [PMID 19895913]
- Mir34a acts causally upstream of or within cellular response to amino acid stimulus [PMID 20548288]
- Mir34a acts causally upstream of or within ossification [PMID 25751060]
- Mir34a acts causally upstream of or within cellular response to leukemia inhibitory factor [PMID 20439489]
- Mir34a acts causally upstream of or within response to oxygen levels [PMID 18723672]